# Major Facilitator (MFS) Superfamily (Transporter Classification Database)

The Major Facilitator Superfamily (MFS) is the largest superfamily of secondary carriers known. It includes a few families of proteins that catalyze processes other than secondary transport. For example, evidence suggests that the Major Intrinsic Protein (MIP) family of aquaporins and glycerol channels is related to the MFS as are Rhomboid proteases and the glycosyl transferase (GT) superfamily. Chang A.B., Lin R., Studley W.K., Tran C.V., Saier M.H. Jr. 2004. Phylogeny as a Guide to Structure and Function of Membrane Transport Proteins. Mol Membr Biol. 21(3):171-81. Reddy, V.S., M.A. Shlykov, R. Castillo, E.I. Sun, and M.H. Saier, Jr. (2012). The major facilitator superfamily (MFS) revisited. FEBS J. 279: 2022-2035. Wang et al., 2020, Expansion of the Major Facilitator Superfamily (MFS) to Include Novel Transporters as well as Transmembrane-Acting Enzymes, Biochmica Biophysica Acta, 1862, 18327, PMID 32205149.
2.A.1 - The Major Facilitator Superfamily (MFS)
2.A.2 - The Glycoside-Pentoside-Hexuronide (GPH):Cation Symporter Family
2.A.12 - The ATP:ADP Antiporter (AAA) Family
2.A.17 - The Proton-dependent Oligopeptide Transporter (POT/PTR) Family
2.A.48 - The Reduced Folate Carrier (RFC) Family
2.A.57 - The Equilibrative Nucleoside Transporter (ENT) Family
2.A.60 - The Organo Anion Transporter (OAT) Family
2.A.71 - The Folate-Biopterin Transporter (FBT) Family
2.A.85 - The Aromatic Acid Exporter (ArAE) Family
2.A.100 - The Ferroportin (Fpn) Family
2.A.125 - The Eukaryotic Riboflavin Transporter (E-RFT) Family
5.B.2 - The Eukaryotic Cytochrome b561 (Cytb561) Family
9.B.57 - The Conidiation and Conidial Germination Protein (CCGP) Family
9.B.143 - The 6 TMS DUF1275/Pf06912 (DUF1275) Family